Transcription factor: IRF5 (interferon regulatory factor 5)
Species: Homo sapiens
Database: TRRUST v2
Content: regulatory links found by sentence-based text mining and checked by hand

Activated targets (1):
- IFNA1 (interferon alpha 1): PMID 17301153

Repressed targets (1):
- PDLIM7 (PDZ and LIM domain 7): PMID 16140744

Targets, direction not stated (1):
- TNF (tumor necrosis factor): PMID 20237317
